MNXR155495: Diacylglycerol acylhydrolase (20:5(5Z,8Z,11Z,14Z,17Z)/14:0)

Reaction: 1,2-Diacyl-sn-glycerol(20:5(5Z,8Z,11Z,14Z,17Z)/14:0) (MNXM1091562) + H2O (WATER) = 1-acylglycerol (20:5(5Z,8Z,11Z,14Z,17Z)) (MNXM1093336) + tetradecanoate (MNXM314)
Not balanced or not checked.
Compounds:
- 1,2-Diacyl-sn-glycerol(20:5(5Z,8Z,11Z,14Z,17Z)/14:0) (MNXM1091562; biggM:12dgr205n3140)
- H2O (WATER; mnx:WATER), H2O, charge 0, SMILES [H]O[H]
- 1-acylglycerol (20:5(5Z,8Z,11Z,14Z,17Z)) (MNXM1093336; biggM:mag205n3)
- tetradecanoate (MNXM314; chebi:30807), C14H27O2, charge -1, SMILES CCCCCCCCCCCCCC(=O)[O-]

The same reaction in each source database:
- BiGG DAGAH_EPA_MYRS_c (Diacylglycerol acylhydrolase (20:5(5Z,8Z,11Z,14Z,17Z)/14:0)): H+ + Tetradecanoate (n-C14:0) + 1-acylglycerol (20:5(5Z,8Z,11Z,14Z,17Z)) = H2O H2O + 1,2-Diacyl-sn-glycerol(20:5(5Z,8Z,11Z,14Z,17Z)/14:0)
